# hsa-miR-3680-3p

Organism: Homo sapiens
Source: miRTarBase
Content: experimentally tested microRNA to target interactions; genes are those of the organism named

Weak evidence from HITS-CLIP, PMID 19536157 (5):
- GOLPH3 (golgi phosphoprotein 3)
- HNRNPA3 (heterogeneous nuclear ribonucleoprotein A3)
- IMP4 (IMP U3 small nucleolar ribonucleoprotein 4)
- ODAPH (odontogenesis associated phosphoprotein)
- SNED1 (sushi, nidogen and EGF like domains 1)

Weak evidence from HITS-CLIP, PMID 21572407 (1):
- MRPS10 (mitochondrial ribosomal protein S10)

Weak evidence from HITS-CLIP, PMID 23313552 (7):
- ETS1 (ETS proto-oncogene 1, transcription factor)
- SPIN4 (spindlin family member 4)
- CENPK (centromere protein K)
- ALDH6A1 (aldehyde dehydrogenase 6 family member A1)
- ZNF208 (zinc finger protein 208)
- CERK (ceramide kinase)
- DNAJC15 (DnaJ heat shock protein family (Hsp40) member C15)

Weak evidence from HITS-CLIP, PMID 23824327 (66):
- AAGAB (alpha and gamma adaptin binding protein)
- ABCC12 (ATP binding cassette subfamily C member 12)
- ADAM19 (ADAM metallopeptidase domain 19)
- ARHGAP1 (Rho GTPase activating protein 1)
- ARHGAP31 (Rho GTPase activating protein 31)
- AUTS8 (Autism, susceptibility to, 8)
- BID (BH3 interacting domain death agonist)
- BOD1 (biorientation of chromosomes in cell division 1)
- BRD4 (bromodomain containing 4)
- CBX4 (chromobox 4)
- CCDC39 (coiled-coil domain 39 molecular ruler complex subunit)
- CCN4 (cellular communication network factor 4)
- CDH6 (cadherin 6)
- CLOCK (clock circadian regulator)
- COL9A2 (collagen type IX alpha 2 chain)
- CRIPT (CXXC repeat containing interactor of PDZ3 domain)
- CTNS (cystinosin, lysosomal cystine transporter)
- DYM (dymeclin)
- EDN1 (endothelin 1)
- EI24 (EI24 autophagy associated transmembrane protein)
- FAM9C (family with sequence similarity 9 member C)
- FER (FER tyrosine kinase)
- FNIP2 (folliculin interacting protein 2)
- GABBR2 (gamma-aminobutyric acid type B receptor subunit 2)
- GPATCH8 (G-patch domain containing 8)
- GTF2H1 (general transcription factor IIH subunit 1)
- HBS1L (HBS1 like translational GTPase)
- HMGB1 (high mobility group box 1)
- HSD17B12 (hydroxysteroid 17-beta dehydrogenase 12)
- JCAD (junctional cadherin 5 associated)
- KANK4 (KN motif and ankyrin repeat domains 4)
- KCNIP3 (potassium voltage-gated channel interacting protein 3)
- KCNJ6 (potassium inwardly rectifying channel subfamily J member 6)
- KLF7 (KLF transcription factor 7)
- LRRC40 (leucine rich repeat containing 40)
- MACC1 (MET transcriptional regulator MACC1)
- MED24 (mediator complex subunit 24)
- MLLT6 (MLLT6, PHD finger containing)
- MMAB (metabolism of cobalamin associated B)
- ONECUT3 (one cut homeobox 3)
- P2RY1 (purinergic receptor P2Y1)
- PEX26 (peroxisomal biogenesis factor 26)
- PLIN1 (perilipin 1)
- POTED (POTE ankyrin domain family member D)
- PRRC2B (proline rich coiled-coil 2B)
- PTCD2 (pentatricopeptide repeat domain 2)
- PTPRM (protein tyrosine phosphatase receptor type M)
- RAET1E (retinoic acid early transcript 1E)
- RBM47 (RNA binding motif protein 47)
- REEP1 (receptor accessory protein 1)
- REL (REL proto-oncogene, NF-kB subunit)
- RYBP (RING1 and YY1 binding protein)
- SBNO1 (strawberry notch homolog 1)
- SCML2 (Scm polycomb group protein like 2)
- SF3A1 (splicing factor 3a subunit 1)
- SLC30A10 (solute carrier family 30 member 10)
- SLC43A2 (solute carrier family 43 member 2)
- SLC7A2 (solute carrier family 7 member 2)
- ST8SIA3 (ST8 alpha-N-acetyl-neuraminide alpha-2,8-sialyltransferase 3)
- STARD3NL (STARD3 N-terminal like)
- TBXA2R (thromboxane A2 receptor)
- TMEM59 (transmembrane protein 59)
- UBTF (upstream binding transcription factor)
- UNC5D (unc-5 netrin receptor D)
- XIAP (X-linked inhibitor of apoptosis)
- ZNF25 (zinc finger protein 25)

Weak evidence from HITS-CLIP, PMID 27418678 (16):
- KCTD16 (potassium channel tetramerization domain containing 16)
- TMEM245 (transmembrane protein 245)
- VCAN (versican)
- MIMS2 (mitochondrial inner membrane structural 2)
- CDC42EP3 (CDC42 effector protein 3)
- ACER3 (alkaline ceramidase 3)
- FOXP2 (forkhead box P2)
- FST (follistatin)
- WAC (WW domain containing adaptor with coiled-coil)
- LYSET (lysosomal enzyme trafficking factor)
- EOGT (EGF domain specific O-linked N-acetylglucosamine transferase)
- TIAM2 (TIAM Rac1 associated GEF 2)
- PHIP (PHIP subunit of CUL4-Ring ligase complex)
- GLCCI1 (glucocorticoid induced 1)
- HEG1 (heart development protein with EGF like domains 1)
- RPS6KA5 (ribosomal protein S6 kinase A5)

Weak evidence from HITS-CLIP, PMID 28735896 (2):
CFAP20 DR1

Weak evidence from PAR-CLIP, HITS-CLIP, PMID 21572407 (3):
SPRY1, ACSL4, STRN3

Weak evidence from PAR-CLIP, PMID 20371350 (16):
SESN3, NRARP, ARID1A, RRP7A, BACH1, AKR7A2, ZNF813, RPLP0, POGK, ACTB, BCL7A, AKAP10, SKI, LIMS1, TMCC1, ALKBH5

Weak evidence from PAR-CLIP, PMID 21572407 (15):
- DUSP14 (dual specificity phosphatase 14)
- RAB10 (RAB10, member RAS oncogene family)
- COLEC10 (collectin subfamily member 10)
- NWD1 (NACHT and WD repeat domain containing 1)
- DUSP8 (dual specificity phosphatase 8)
- KIAA0408 (KIAA0408)
- PITPNC1 (phosphatidylinositol transfer protein cytoplasmic 1)
- HMGXB4 (HMG-box containing 4)
- ZNF410 (zinc finger protein 410)
- GDNF (glial cell derived neurotrophic factor)
- RLIM (ring finger protein, LIM domain interacting)
- TENT5C (terminal nucleotidyltransferase 5C)
- GPC4 (glypican 4)
- CHIC1 (cysteine rich hydrophobic domain 1)
- SLBP (stem-loop histone mRNA binding protein)

Weak evidence from PAR-CLIP, PMID 22012620 (12):
ACSS3, AGO2, BUB1, CNBP, MYO10, RDH13, SKIL, SMU1, SNTB2, USP9Y, YIPF6, ZBTB5

Weak evidence from PAR-CLIP, PMID 22100165 (4):
GM2A, PDE3A, ZNF525, ZNF701

Weak evidence from PAR-CLIP, PMID 22291592 (1):
ARHGEF3

Weak evidence from PAR-CLIP, PMID 23446348 (12):
ACVR1B, CALM1, GUCD1, LRRC55, MTRNR2L6, RBBP9, SATB1, USP6NL, ZNF154, ZNF226, ZNF703, ZNRF2

Weak evidence from PAR-CLIP, PMID 23592263 (9):
- ANKEF1 (ankyrin repeat and EF-hand domain containing 1)
- TMEM64 (transmembrane protein 64)
- CASP3 (caspase 3)
- SEPTIN8 (septin 8)
- PURB (purine rich element binding protein B)
- CALM2 (calmodulin 2)
- RPL30 (ribosomal protein L30)
- SLC16A1 (solute carrier family 16 member 1)
- SEMA6A (semaphorin 6A)

Weak evidence from PAR-CLIP, PMID 24398324 (5):
- CCNT2 (cyclin T2)
- FRK (fyn related Src family tyrosine kinase)
- HNRNPF (heterogeneous nuclear ribonucleoprotein F)
- MAPK8 (mitogen-activated protein kinase 8)
- PARP15 (poly(ADP-ribose) polymerase family member 15)

Weak evidence from PAR-CLIP, PMID 26701625 (1):
RBPJ

Weak evidence from PAR-CLIP, PMID 27292025 (3):
CRK, MAGEA3, MAGEA6
